A drug

## Properties
Formula: C21H37ClN. H2PO4
Exact mass: 435.2305
Mol weight: 435.96

## Efficacy
Antiarrhythmic, Potassium channel blocker

## Targets
KCND
KCNH1
KCNH2
KCNT2 (SLICK)

The drug described above: Clofilium phosphate (USAN/INN)
KEGG drug D03547

## Classification
Target-based classification of drugs > Ion channels > Voltage-gated ion channels > Potassium channels > KCND
Target-based classification of drugs > Ion channels > Voltage-gated ion channels > Potassium channels > KCNH1
Target-based classification of drugs > Ion channels > Voltage-gated ion channels > Potassium channels > KCNH2
Target-based classification of drugs > Ion channels > Voltage-gated ion channels > Potassium channels > KCNT2 (SLICK)

## Cross-references
CAS: 68379-03-3
PubChem: 17397670
LigandBox: D03547
J-GLOBAL: J395.800K
